Organism: Arabidopsis thaliana
Source: ATRM (Arabidopsis Transcriptional Regulatory Map)

Repressed targets (1):
- WOX5 (AT3G11260), WUSCHEL related homeobox 5: PMID 20543136

Regulon: ARF10 regulon
Regulator gene: AT2G28350, auxin response factor 10
